Hydrogen Peroxide (part 1 of 7)
Mus musculus, Comparative Toxicogenomics Database, MeSH D006861

Hydrogen Peroxide results in increased expression of mRNA:
- Adh7, Akr1c13, Blnk, Ccs, Cd68, Cdc25c, Ephx2, Fdx1, Folr1, Fxyd5, G6pd2, Gsta2, Gsta4, Gstp2, Hspb8, Ifitm3, Lrba, Mgst2, Mgst3, Pdcd5, Pfn2, Pla2g5, Pla2g7, Prdx5, Ptgr1, RAET1G, Rcn1, Slpi, Sod1, Sqor, Tcstv2a, Tcstv6a, Trim25, Txnrd2 (PMID 14729362)
- Bax, Casp8, Gpx1, Gsta1, Sod2 (PMID 31696622)
- Gata4, Mef2c, Myl4, Nkx2-5, Tnnt2 (PMID 23562911)
- Acp5, Calcr, Ctsk, Nfatc1 (PMID 31966594)
- Btg2, Cbr3, Ephx1, Perp (PMID 21382384)
- Cebpb, Has2, Pgr, Tnfaip6 (PMID 21220312)
- Ace, Agt, Agtr2 (PMID 30710622)
- Bcl2l11, Casp3, Foxo1 (PMID 27057282)
- Ccl2, Ccl7, Cxcl1 (PMID 35123994)
- Cxcl12, Gfap, Vegfa (PMID 17997286)
- Il6, Vac14, Txnip (PMID 10843682)
- Adh1, Aldh2 (PMID 31870920)
- Agtr1a, Ncf1 (PMID 22306536)
- Atf4, Ddit3 (PMID 32578922)
- Bach1, Nqo1 (PMID 31194955)
- Bscl2, Srxn1 (PMID 22003191)
- Cdkn1a, Tnfaip3 (PMID 12646174)
- Ctf1, Hif1a (PMID 16507596)
- Egr1, Fos (PMID 19786089)
- Gstm2, Hsp84-2 (PMID 15003993)
- H19, Sox9 (PMID 32579217)
- MT1E, MT2A (PMID 16972253)
- Vnn1, Vnn3 (PMID 15282320)
- Capn2 (PMID 17460283)
- Cat (PMID 11728812)
- Cav1 (PMID 12134086)
- Cxcl2 (PMID 8480341)
- Dusp1 (PMID 11689710)
- Fasl (PMID 9657385)
- Ftmt (PMID 15664434)
- Hmox1 (PMID 11181820)
- Hspa1b (PMID 12085988)
- Mt1 (PMID 14998373)
- Mt2 (PMID 22914987)
- Prdx1 (PMID 9506838)
- Psmb5 (PMID 22308036)
- Ptgs2 (PMID 20335659)
- Serpine1 (PMID 17620961)
- Sesn2 (PMID 31054940)
- Sirt6 (PMID 36356655)
- Sult1e1 (PMID 25922074)
- Trex1 (PMID 20511593)

Hydrogen Peroxide results in increased expression of protein:
- Acta2, Col1a1, Shc1, Vim (PMID 32659284)
- Cavin1, Cdkn1a, Trp53 (PMID 21705337)
- Il1b, Il6, Tnf (PMID 17640975)
- Mlkl, Ripk1, Ripk3 (PMID 35112789)
- Prkca, Prkcd, Prkcz (PMID 12626342)
- Psmb1, Psmb9, Psme1 (PMID 22308036)
- Ctf1, Hif1a (PMID 16507596)
- Nfkb1, Rela (PMID 16249388)
- Vnn1, Vnn3 (PMID 15282320)
- Atf4 (PMID 32578922)
- Bach1 (PMID 31194955)
- Bax (PMID 25242411)
- Becn1 (PMID 27267904)
- Cat (PMID 10946007)
- Cav1 (PMID 12134086)
- Ddit3 (PMID 11145585)
- Fasl (PMID 9657385)
- Gpnmb (PMID 38166464)
- H2ax (PMID 17875725)
- Hmox1 (PMID 24740755)
- Hspa1b (PMID 12085988)
- Jun (PMID 19038359)
- Ldlr (PMID 29499335)
- Nfe2l2 (PMID 29950142)
- Ptgs2 (PMID 10718345)
- Sirt6 (PMID 36356655)
- Sod2 (PMID 31521246)
- Sult1e1 (PMID 25922074)
- Tnfrsf1a (PMID 27494022)
- Tnfsf11 (PMID 20981859)
- Trex1 (PMID 20511593)
- Trpc6 (PMID 22031853)

Hydrogen Peroxide results in increased phosphorylation of protein:
- Coprs, Cops7a, Dck, Khsrp, Nasp, Ncaph2, Pabpn1, Ppp4r2, Ranbp3, Smc3, Sp1, Srrm2, Thrap3, Trim28, Ubqln4, Ubxn7, Zc3h11a (PMID 31494107)
- Bad, Pdpk1, Pik3r1 (PMID 27494022)
- Mapk14, Myl2, Nfkbia (PMID 19010997)
- Egfr, Mapk7 (PMID 14737115)
- Mapk1, Mapk3 (PMID 11306433)
- Akt1 (PMID 15123721)
- Foxo3 (PMID 20883752)
- Mapk8 (PMID 15064094)
- Mapk9 (PMID 25496033)
- Syk (PMID 17656488)

Hydrogen Peroxide results in decreased expression of mRNA:
- Egf, Fgfr2, Gdnf, Mmp2, Nes, Ntrk2, Pdgfra, Tubb3-ps1 (PMID 17997286)
- Cdkn2b, Cp, Gsr, Pon2, Prdx2, Sqle (PMID 14729362)
- Alpl, Bglap, Col1a1 (PMID 25130202)
- Bmp4, Mef2c (PMID 23562911)
- Ahr (PMID 20478378)
- Aplnr (PMID 30710622)
- Bdnf (PMID 22381256)
- Cat (PMID 16972253)
- Ctcf (PMID 24558376)
- Dusp5 (PMID 34740634)
- Gdf15 (PMID 35123994)
- Prdx6 (PMID 26447207)
- Tgfb1 (PMID 11163763)

Hydrogen Peroxide results in increased activity of protein:
- Prkca, Prkcd, Prkcq, Prkcz (PMID 12626342)
- Casp1, Casp3, Mapk9 (PMID 11181820)
- Cat, G6pdx (PMID 15336504)
- Mapk3, Sod2 (PMID 14975446)
- Aco1 (PMID 15664434)
- Calm1 (PMID 16249388)
- Capn2 (PMID 17460283)
- Mapk1 (PMID 11551972)
- Mapk8 (PMID 10843682)
- Parp1 (PMID 11593040)
- Prkce (PMID 17087917)
- Raf1 (PMID 14623285)
- Rela (PMID 24558376)
- Rps6ka5 (PMID 11689710)

Hydrogen Peroxide results in decreased secretion of mRNA:
- Arap3, Cct2, Coro7, Csnk1d, Ctnna1, Dnpep, Gabarapl1, Gnas, Gsn, Ipo4, Laptm5, Lasp1, Lmna, Med22, Pigq, Rfc4, Ric8a, Ssr3, Ttc3 (PMID 21179422)

Hydrogen Peroxide results in decreased expression of protein:
- mt-Co2, mt-Nd1, Uqcrc2 (PMID 30316844)
- Chat, Slc5a7 (PMID 22381256)
- Ctcf, Nfkbia (PMID 24558376)
- Dusp5, Sqstm1 (PMID 34740634)
- Bcl2 (PMID 25242411)
- Bglap (PMID 20981859)
- Cdh1 (PMID 32659284)
- Il12b (PMID 16249388)
- Parp1 (PMID 26218895)
- Ppp5c (PMID 19038359)
- Prdx6 (PMID 26447207)
- Pten (PMID 27494022)
- Tubb3-ps1 (PMID 17997286)

Hydrogen Peroxide results in increased secretion of mRNA:
- Ackr2, Amy2a1, Hsd17b11, Krit1, Mep1a, Phf6, Ptar1, Smad3, Sox15, Top1, Trank1, Vsig1, Yipf7, Zfp385c (PMID 21179422)

Hydrogen Peroxide affects the localization of protein:
- Hmgb1, Hspa1a (PMID 17513788)
- Park7, Prkn (PMID 22872702)
- Cycs (PMID 25242411)
- Saxo6 (PMID 21705337)
- Prkcd (PMID 12626342)
- Rela (PMID 26447207)

Hydrogen Peroxide results in increased cleavage of protein:
- Casp12, Casp6, Sptan1 (PMID 20878536)
- Casp3 (PMID 20335659)
- Casp9 (PMID 12626342)
- Parp1 (PMID 15876423)
- Srebf2 (PMID 29499335)

Hydrogen Peroxide results in decreased activity of protein:
- Cat (PMID 12065085)
- Gpx1 (PMID 35112789)
- Nat2 (PMID 19248797)
- Nfatc1 (PMID 12203019)
- Sod1 (PMID 28085149)

Hydrogen Peroxide affects the expression of protein:
- Gapdh, Selenow (PMID 16876868)
- Nfkb1, Nfkbia (PMID 21599461)
- Nfe2l2 (PMID 36356655)

Hydrogen Peroxide results in increased expression of protein modified form:
- Jun, Mapk3 (PMID 19038359)
- Agt (PMID 30710622)
- Casp3 (PMID 31494107)

Hydrogen Peroxide results in increased secretion of protein:
- Il6, Tnfsf11 (PMID 19457452)
- Ccl2 (PMID 18303122)
- Hmgb1 (PMID 17513788)

Hydrogen Peroxide results in increased expression of:
- Abcc1, Abcc2 (PMID 22914987)
- Trp53 (PMID 21552291)

Hydrogen Peroxide affects the expression of mRNA:
- Bax, Bcl2 (PMID 27057282)
- Igh (PMID 21599461)

Hydrogen Peroxide results in decreased acetylation of protein:
- H3f4, H4c16 (PMID 18560803)

Hydrogen Peroxide affects the localization of protein modified form:
- Mapk1, Mapk3 (PMID 19116364)

Hydrogen Peroxide results in increased oxidation of protein:
- Txn1, Txn2 (PMID 22495766)

Hydrogen Peroxide results in decreased secretion of protein:
- Adipoq (PMID 18303122)

Hydrogen Peroxide results in increased expression of protein alternative form:
- Lamp2 (PMID 29950142)

Hydrogen Peroxide results in increased lipidation of protein:
- Map1lc3b (PMID 31521246)

Hydrogen Peroxide results in decreased phosphorylation of protein:
- Nfkbia (PMID 18441283)

Hydrogen Peroxide results in decreased localization of protein:
- Rel (PMID 16249388)

Hydrogen Peroxide results in increased acetylation of protein:
- Trp53 (PMID 25512378)

Hydrogen Peroxide results in increased phosphorylation of:
- Trp53 (PMID 21552291)

Interactions in context:
- [Hydrogen Peroxide co-treated with N-(oxo-5,6-dihydrophenanthridin-2-yl)-N,N-dimethylacetamide hydrochloride] results in increased phosphorylation of AAK1 protein (PMID 31494107)
- [MT1 gene mutant form co-treated with MT2 gene mutant form] inhibits the reaction [Hydrogen Peroxide results in increased expression of ABCC1] (PMID 22914987)
- [MT1 gene mutant form co-treated with MT2 gene mutant form] inhibits the reaction [Hydrogen Peroxide results in increased expression of ABCC2] (PMID 22914987)
- [Hydrogen Peroxide co-treated with N-(oxo-5,6-dihydrophenanthridin-2-yl)-N,N-dimethylacetamide hydrochloride] results in increased phosphorylation of ABL2 protein (PMID 31494107)
- [Hydrogen Peroxide co-treated with N-(oxo-5,6-dihydrophenanthridin-2-yl)-N,N-dimethylacetamide hydrochloride] results in increased phosphorylation of ABLIM1 protein (PMID 31494107)
- [Hydrogen Peroxide co-treated with N-(oxo-5,6-dihydrophenanthridin-2-yl)-N,N-dimethylacetamide hydrochloride] results in increased phosphorylation of ACACA protein (PMID 31494107)
- [ACOX1 protein results in increased metabolism of Palmitoyl Coenzyme A] which results in increased chemical synthesis of Hydrogen Peroxide (PMID 10497882)
- benz(a)anthracene promotes the reaction [[ACOX1 protein results in increased metabolism of Palmitoyl Coenzyme A] which results in increased chemical synthesis of Hydrogen Peroxide] (PMID 10497882)
- Dehydroepiandrosterone promotes the reaction [[ACOX1 protein results in increased metabolism of Palmitoyl Coenzyme A] which results in increased chemical synthesis of Hydrogen Peroxide] (PMID 10497882)
- Tetrachlorodibenzodioxin promotes the reaction [[ACOX1 protein results in increased metabolism of Palmitoyl Coenzyme A] which results in increased chemical synthesis of Hydrogen Peroxide] (PMID 10497882)
- protosappanin A inhibits the reaction [Hydrogen Peroxide results in increased expression of ACP5 mRNA] (PMID 31966594)
- 2-(5-benzo(1,3)dioxol-5-yl-2-tert-butyl-3H-imidazol-4-yl)-6-methylpyridine hydrochloride inhibits the reaction [Hydrogen Peroxide results in increased expression of ACTA2 protein] (PMID 32659284)
- 6,7-dimethyl-2-(2E)-3-(1-methyl-2-phenyl-1H-pyrrolo(2,3-b)pyridin-3-yl-prop-2-enoyl)-1,2,3,4-tetrahydroisoquinoline hydrochloride inhibits the reaction [Hydrogen Peroxide results in increased expression of ACTA2 protein] (PMID 32659284)
- Acetylcysteine inhibits the reaction [Hydrogen Peroxide results in increased expression of ACTA2 protein] (PMID 32659284)
- CAT protein inhibits the reaction [Hydrogen Peroxide results in increased expression of ACTA2 protein] (PMID 32659284)
- SHC1 protein promotes the reaction [Hydrogen Peroxide results in increased expression of ACTA2 protein] (PMID 32659284)
- [Hydrogen Peroxide co-treated with N-(oxo-5,6-dihydrophenanthridin-2-yl)-N,N-dimethylacetamide hydrochloride] results in increased phosphorylation of ACTN1 protein (PMID 31494107)
- Hydrogen Peroxide results in decreased expression of and results in decreased activity of ADH1 protein (PMID 31870920)
- [Hydrogen Peroxide co-treated with N-(oxo-5,6-dihydrophenanthridin-2-yl)-N,N-dimethylacetamide hydrochloride] results in increased phosphorylation of AFAP1 protein (PMID 31494107)
- [Hydrogen Peroxide co-treated with N-(oxo-5,6-dihydrophenanthridin-2-yl)-N,N-dimethylacetamide hydrochloride] results in increased phosphorylation of AFDN protein (PMID 31494107)
- AGT protein modified form results in increased abundance of Hydrogen Peroxide (PMID 12606818)
- [GMFB protein co-treated with AGT protein] results in increased abundance of Hydrogen Peroxide (PMID 12791701)
- Aspirin inhibits the reaction [Hydrogen Peroxide results in increased expression of AGTR1A mRNA] (PMID 22306536)
- Losartan inhibits the reaction [Hydrogen Peroxide results in increased expression of AGTR1A mRNA] (PMID 22306536)
- AHR protein promotes the reaction [Tetrachlorodibenzodioxin results in increased abundance of Hydrogen Peroxide] (PMID 12398935)
- Hydrogen Peroxide inhibits the reaction [CAT protein promotes the reaction [SP1 protein binds to AHR promoter]] (PMID 21569840)
- Hydrogen Peroxide inhibits the reaction [[CAT protein promotes the reaction [SP1 protein binds to AHR promoter]] which results in increased expression of AHR mRNA] (PMID 21569840, 21569840)
- Hydrogen Peroxide inhibits the reaction [CAT protein results in increased expression of AHR mRNA] (PMID 21569840)
- Hydrogen Peroxide inhibits the reaction [SP1 protein binds to AHR promoter] (PMID 20478378, 21569840)
- Hydrogen Peroxide inhibits the reaction [[SP1 protein binds to AHR promoter] which results in increased expression of AHR mRNA] (PMID 21569840, 21569840)
- [Hydrogen Peroxide co-treated with N-(oxo-5,6-dihydrophenanthridin-2-yl)-N,N-dimethylacetamide hydrochloride] results in increased phosphorylation of AKAP12 protein (PMID 31494107)
- AKR7A5 protein results in decreased susceptibility to Hydrogen Peroxide (PMID 24590062)
- AXL protein promotes the reaction [Hydrogen Peroxide results in increased phosphorylation of AKT1 protein] (PMID 15123721)
- Hydrogen Peroxide results in decreased phosphorylation of and results in decreased activity of AKT1 protein (PMID 17997286)
- [PI103 co-treated with Hydrogen Peroxide] results in decreased expression of AKT1 protein (PMID 27494022)
- PI103 inhibits the reaction [Hydrogen Peroxide results in increased phosphorylation of AKT1 protein] (PMID 27494022)
- [Quercetin co-treated with Hydrogen Peroxide] results in decreased expression of AKT1 protein (PMID 27494022)
- Quercetin inhibits the reaction [Hydrogen Peroxide results in increased phosphorylation of AKT1 protein] (PMID 27494022)
- Selenium inhibits the reaction [Hydrogen Peroxide results in decreased phosphorylation of and results in decreased activity of AKT1 protein] (PMID 17997286)
- Hydrogen Peroxide results in decreased expression of and results in decreased activity of ALDH2 protein (PMID 31870920)
- [Hydrogen Peroxide co-treated with N-(oxo-5,6-dihydrophenanthridin-2-yl)-N,N-dimethylacetamide hydrochloride] results in increased phosphorylation of ALMS1 protein (PMID 31494107)
- myricitrin inhibits the reaction [Hydrogen Peroxide results in decreased expression of ALPL mRNA] (PMID 25130202)
- [Hydrogen Peroxide co-treated with N-(oxo-5,6-dihydrophenanthridin-2-yl)-N,N-dimethylacetamide hydrochloride] results in increased phosphorylation of AMFR protein (PMID 31494107)
- [Hydrogen Peroxide co-treated with N-(oxo-5,6-dihydrophenanthridin-2-yl)-N,N-dimethylacetamide hydrochloride] results in increased phosphorylation of ANKRD13A protein (PMID 31494107)
- [Hydrogen Peroxide co-treated with N-(oxo-5,6-dihydrophenanthridin-2-yl)-N,N-dimethylacetamide hydrochloride] results in increased phosphorylation of ANO8 protein (PMID 31494107)
- [Hydrogen Peroxide co-treated with N-(oxo-5,6-dihydrophenanthridin-2-yl)-N,N-dimethylacetamide hydrochloride] results in increased phosphorylation of ARHGAP17 protein (PMID 31494107)
- [Hydrogen Peroxide co-treated with N-(oxo-5,6-dihydrophenanthridin-2-yl)-N,N-dimethylacetamide hydrochloride] results in increased phosphorylation of ASPSCR1 protein (PMID 31494107)
- 1,2-Dihydroxybenzene-3,5-Disulfonic Acid Disodium Salt promotes the reaction [Hydrogen Peroxide results in increased expression of ATF4 mRNA] (PMID 32578922)
- 4-phenylbutyric acid inhibits the reaction [Hydrogen Peroxide results in increased expression of ATF4 mRNA] (PMID 32578922)
- 4-phenylbutyric acid inhibits the reaction [Hydrogen Peroxide results in increased expression of ATF4 protein] (PMID 32578922)
- Acetylcysteine inhibits the reaction [Hydrogen Peroxide results in increased expression of ATF4 mRNA] (PMID 32578922)
- Acetylcysteine inhibits the reaction [Hydrogen Peroxide results in increased expression of ATF4 protein] (PMID 32578922)
- [Hydrogen Peroxide co-treated with procyanidin B2] results in increased expression of ATG12 mRNA (PMID 27057282)
- [Hydrogen Peroxide co-treated with N-(oxo-5,6-dihydrophenanthridin-2-yl)-N,N-dimethylacetamide hydrochloride] results in increased phosphorylation of ATM protein (PMID 31494107)
- N-(oxo-5,6-dihydrophenanthridin-2-yl)-N,N-dimethylacetamide hydrochloride promotes the reaction [Hydrogen Peroxide results in increased phosphorylation of ATRX protein] (PMID 31494107)
- [Hydrogen Peroxide co-treated with N-(oxo-5,6-dihydrophenanthridin-2-yl)-N,N-dimethylacetamide hydrochloride] results in increased phosphorylation of ATXN2L protein (PMID 31494107)
- BACH1 protein affects the reaction [Hydrogen Peroxide results in increased expression of NFE2L2 protein] (PMID 31194955)
- BACH1 protein inhibits the reaction [Hydrogen Peroxide results in increased expression of HMOX1 mRNA] (PMID 31194955)
- BACH1 protein inhibits the reaction [Hydrogen Peroxide results in increased expression of NQO1 mRNA] (PMID 31194955)
- PI103 inhibits the reaction [Hydrogen Peroxide results in increased phosphorylation of BAD protein] (PMID 27494022)
- Quercetin inhibits the reaction [Hydrogen Peroxide results in increased phosphorylation of BAD protein] (PMID 27494022)
- GPNMB protein promotes the reaction [Hydrogen Peroxide results in increased expression of BAX protein] (PMID 38166464)
- Grape Seed Proanthocyanidins inhibits the reaction [Hydrogen Peroxide results in increased expression of BAX protein] (PMID 25242411)
- Hydrogen Peroxide promotes the reaction [TRP53 protein results in increased expression of BAX] (PMID 21552291)
- procyanidin B2 affects the reaction [Hydrogen Peroxide affects the expression of BAX mRNA] (PMID 27057282)
- BBC3 protein affects the susceptibility to Hydrogen Peroxide (PMID 20477944)
- [Hydrogen Peroxide co-treated with N-(oxo-5,6-dihydrophenanthridin-2-yl)-N,N-dimethylacetamide hydrochloride] results in increased phosphorylation of BCAS3 protein (PMID 31494107)
- BCL2 protein affects the susceptibility to Hydrogen Peroxide (PMID 15746559)
- GPNMB protein promotes the reaction [Hydrogen Peroxide results in decreased expression of BCL2 protein] (PMID 38166464)
- Grape Seed Proanthocyanidins inhibits the reaction [Hydrogen Peroxide results in decreased expression of BCL2 protein] (PMID 25242411)
- procyanidin B2 affects the reaction [Hydrogen Peroxide affects the expression of BCL2 mRNA] (PMID 27057282)
- procyanidin B2 inhibits the reaction [Hydrogen Peroxide results in increased expression of BCL2L11 mRNA] (PMID 27057282)
- [shogaol co-treated with Hydrogen Peroxide] results in increased expression of BDNF mRNA (PMID 22381256)
- [shogaol co-treated with Hydrogen Peroxide] results in increased expression of BDNF protein (PMID 22381256)
- shogaol inhibits the reaction [Hydrogen Peroxide results in decreased expression of BDNF mRNA] (PMID 22381256)
- DUSP5 protein inhibits the reaction [Hydrogen Peroxide results in increased expression of BECN1 protein] (PMID 34740634)
- epigallocatechin gallate inhibits the reaction [Hydrogen Peroxide results in increased expression of BECN1 protein] (PMID 34740634)
- [Hydrogen Peroxide co-treated with procyanidin B2] results in increased expression of BECN1 mRNA (PMID 27057282)
- chrysoeriol inhibits the reaction [Hydrogen Peroxide results in decreased expression of BGLAP protein] (PMID 20981859)
- myricitrin inhibits the reaction [Hydrogen Peroxide results in decreased expression of BGLAP mRNA] (PMID 25130202)
- [Hydrogen Peroxide co-treated with N-(oxo-5,6-dihydrophenanthridin-2-yl)-N,N-dimethylacetamide hydrochloride] results in increased phosphorylation of BIRC6 protein (PMID 31494107)
- BMAL1 protein affects the reaction [Polyphenols inhibits the reaction [Hydrogen Peroxide results in decreased expression of COX2 protein]] (PMID 30316844)
- BMAL1 protein affects the reaction [Polyphenols inhibits the reaction [Hydrogen Peroxide results in decreased expression of ND1 protein]] (PMID 30316844)
- BMAL1 protein affects the reaction [Polyphenols inhibits the reaction [Hydrogen Peroxide results in decreased expression of UQCRC2 protein]] (PMID 30316844)
- [Hydrogen Peroxide co-treated with N-(oxo-5,6-dihydrophenanthridin-2-yl)-N,N-dimethylacetamide hydrochloride] results in increased phosphorylation of BOD1L1 protein (PMID 31494107)
- [Hydrogen Peroxide co-treated with N-(oxo-5,6-dihydrophenanthridin-2-yl)-N,N-dimethylacetamide hydrochloride] results in increased phosphorylation of BOP1 protein (PMID 31494107)
- N-(oxo-5,6-dihydrophenanthridin-2-yl)-N,N-dimethylacetamide hydrochloride promotes the reaction [Hydrogen Peroxide results in increased phosphorylation of BRCA1 protein] (PMID 31494107)
- protosappanin A inhibits the reaction [Hydrogen Peroxide results in increased expression of CALCR mRNA] (PMID 31966594)
- Am 580 inhibits the reaction [Hydrogen Peroxide results in increased activity of CAPN2 protein] (PMID 17460283)
- Am 580 inhibits the reaction [Hydrogen Peroxide results in increased expression of CAPN2 mRNA] (PMID 17460283)
- Tretinoin inhibits the reaction [Hydrogen Peroxide results in increased activity of CAPN2 protein] (PMID 17460283)
- Tretinoin inhibits the reaction [Hydrogen Peroxide results in increased expression of CAPN2 mRNA] (PMID 17460283)
- 3-methyladenine inhibits the reaction [procyanidin B2 inhibits the reaction [Hydrogen Peroxide results in increased expression of CASP3 mRNA]] (PMID 27057282)
- acetyl-aspartyl-glutamyl-valyl-aspartal inhibits the reaction [Hydrogen Peroxide results in increased activity of CASP3 protein] (PMID 17520061)
- Dinoprostone inhibits the reaction [SIRT1 mutant form promotes the reaction [Hydrogen Peroxide results in increased cleavage of CASP3 protein]] (PMID 20335659)
- erigeroflavanone inhibits the reaction [Hydrogen Peroxide results in increased cleavage of and results in increased activity of CASP3 protein] (PMID 19557877)
- [ferric chloride co-treated with Hydrogen Peroxide co-treated with TNF protein] results in increased activity of CASP3 protein (PMID 19900513)
- FOXO1 protein affects the reaction [procyanidin B2 inhibits the reaction [Hydrogen Peroxide results in increased expression of CASP3 mRNA]] (PMID 27057282)
- [GMFB protein co-treated with Hydrogen Peroxide] results in increased activity of CASP3 protein (PMID 12791701)
- GPNMB protein promotes the reaction [Hydrogen Peroxide results in increased cleavage of CASP3 protein] (PMID 38166464)
- Grape Seed Proanthocyanidins inhibits the reaction [Hydrogen Peroxide results in increased cleavage of and results in increased activity of CASP3 protein] (PMID 25242411)
- [GSTA4 gene mutant form results in increased susceptibility to Hydrogen Peroxide] which results in increased activity of CASP3 protein (PMID 24353929)
- [Hydrogen Peroxide co-treated with TNF protein] results in increased activity of CASP3 protein (PMID 19900513)
- Hydrogen Peroxide results in increased cleavage of and results in increased activity of CASP3 protein (PMID 15876423, 19557877, 25242411)
- NAD inhibits the reaction [Hydrogen Peroxide results in increased cleavage of CASP3 protein] (PMID 24040102)
- Niacinamide promotes the reaction [Hydrogen Peroxide results in increased cleavage of CASP3 protein] (PMID 24040102)
- N-(oxo-5,6-dihydrophenanthridin-2-yl)-N,N-dimethylacetamide hydrochloride promotes the reaction [Hydrogen Peroxide results in increased expression of CASP3 protein modified form] (PMID 31494107)
- PARP1 protein promotes the reaction [Hydrogen Peroxide results in increased cleavage of CASP3 protein] (PMID 20878536)
- procyanidin B2 inhibits the reaction [Hydrogen Peroxide results in increased expression of CASP3 mRNA] (PMID 27057282)
- Quercetin inhibits the reaction [Hydrogen Peroxide results in increased activity of CASP3 protein] (PMID 22138401)
- Quercetin inhibits the reaction [Hydrogen Peroxide results in increased cleavage of and results in increased activity of CASP3 protein] (PMID 15876423)
- Resveratrol inhibits the reaction [Hydrogen Peroxide results in increased cleavage of CASP3 protein] (PMID 24040102)
- SB 203580 inhibits the reaction [[GMFB protein co-treated with Hydrogen Peroxide] results in increased activity of CASP3 protein] (PMID 12791701)
- SIRT1 mutant form promotes the reaction [Hydrogen Peroxide results in increased cleavage of CASP3 protein] (PMID 20335659)
- SRT2183 inhibits the reaction [Hydrogen Peroxide results in increased cleavage of CASP3 protein] (PMID 20335659)
- PARP1 protein promotes the reaction [Hydrogen Peroxide results in increased cleavage of CASP6 protein] (PMID 20878536)
- PARP1 protein promotes the reaction [Hydrogen Peroxide results in increased cleavage of CASP9 protein] (PMID 20878536)
- Quercetin inhibits the reaction [Hydrogen Peroxide results in increased cleavage of CASP9 protein] (PMID 15876423)
- caffeic acid inhibits the reaction [Tetradecanoylphorbol Acetate inhibits the reaction [CAT protein results in increased metabolism of Hydrogen Peroxide]] (PMID 22036979)
- CAT protein affects the susceptibility to Hydrogen Peroxide (PMID 8759521)
- CAT protein inhibits the reaction [[Hydrogen Peroxide co-treated with Copper] results in increased cleavage of PRNP protein] (PMID 16595185)
- CAT protein inhibits the reaction [Hydrogen Peroxide results in decreased expression of CDH1 protein] (PMID 32659284)
- CAT protein inhibits the reaction [Hydrogen Peroxide results in increased expression of COL1A1 protein] (PMID 32659284)
- CAT protein inhibits the reaction [Hydrogen Peroxide results in increased expression of VIM protein] (PMID 32659284)
- CAT protein inhibits the reaction [Lipids results in increased abundance of Hydrogen Peroxide] (PMID 18081942)
- CAT protein inhibits the reaction [Morphine results in increased abundance of Hydrogen Peroxide] (PMID 14871405)
- CAT protein inhibits the reaction [[POR protein results in increased metabolism of Diquat] which results in increased abundance of Hydrogen Peroxide] (PMID 21215309)
- CAT protein inhibits the reaction [[[PRNP protein binds to Copper] which co-treated with Hydrogen Peroxide] results in increased cleavage of [PRNP protein binds to PRNP protein]] (PMID 16595185)
- CAT protein inhibits the reaction [[[PRNP protein binds to Manganese] which co-treated with Hydrogen Peroxide] results in increased cleavage of [PRNP protein binds to PRNP protein]] (PMID 16595185)
- CAT protein inhibits the reaction [TSHB protein results in increased abundance of Hydrogen Peroxide] (PMID 11108245)
- CAT protein results in increased metabolism of Hydrogen Peroxide (PMID 22036979)
- coenzyme Q10 affects the reaction [[Hydrogen Peroxide co-treated with TNFSF11 protein] affects the activity of CAT protein] (PMID 33754447)
- [Hydrogen Peroxide co-treated with TNFSF11 protein] affects the activity of CAT protein (PMID 33754447)
- Hydrogen Peroxide inhibits the reaction [CAT protein promotes the reaction [Benzo(a)pyrene results in increased expression of NQO1 protein]] (PMID 21569840)
- Iron-Dextran Complex promotes the reaction [Hydrogen Peroxide results in decreased activity of CAT protein] (PMID 12065085)
- Iron promotes the reaction [Hydrogen Peroxide results in decreased activity of CAT protein] (PMID 12065085)
- NFKB1 protein mutant form inhibits the reaction [Hydrogen Peroxide results in increased expression of CAT mRNA] (PMID 11728812)
- NFKBIA protein mutant form inhibits the reaction [Hydrogen Peroxide results in increased expression of CAT mRNA] (PMID 11728812)
- Tetradecanoylphorbol Acetate inhibits the reaction [CAT protein results in increased metabolism of Hydrogen Peroxide] (PMID 22036979)
- CAV1 gene mutant form inhibits the reaction [Hydrogen Peroxide results in increased acetylation of TRP53 protein] (PMID 25512378)
- CAV1 protein affects the reaction [Hydrogen Peroxide results in increased expression of and results in increased secretion of IL6 protein] (PMID 25512378)
- CAV1 protein affects the reaction [Hydrogen Peroxide results in increased expression of IL6 mRNA] (PMID 25512378)
- CAVIN1 protein affects the reaction [Hydrogen Peroxide promotes the reaction [MDM1 protein binds to CAV1 protein]] (PMID 21705337)
- [Hydrogen Peroxide co-treated with CAV1 protein] results in increased expression of CDKN1A protein (PMID 25512378)
- Hydrogen Peroxide promotes the reaction [MDM1 protein binds to CAV1 protein] (PMID 21705337)
- Hydrogen Peroxide promotes the reaction [SP1 protein binds to CAV1 promoter] (PMID 17108117)
- Hydrogen Peroxide promotes the reaction [SP1 protein results in increased expression of CAV1 protein] (PMID 17108117)
- Quercetin inhibits the reaction [Hydrogen Peroxide results in increased expression of CAV1 protein] (PMID 12134086, 17108117)
- SB 203580 inhibits the reaction [Hydrogen Peroxide results in increased expression of CAV1 protein] (PMID 17108117)
- SIRT1 mutant form inhibits the reaction [CAV1 gene mutant form inhibits the reaction [Hydrogen Peroxide results in increased acetylation of TRP53 protein]] (PMID 25512378)
- SIRT1 protein affects the reaction [CAV1 protein affects the reaction [Hydrogen Peroxide results in increased expression of IL6 mRNA]] (PMID 25512378)
- TRP53 gene mutant form inhibits the reaction [[Hydrogen Peroxide co-treated with CAV1 protein] results in increased expression of CDKN1A protein] (PMID 25512378)
- Vitamin E inhibits the reaction [Hydrogen Peroxide results in increased expression of CAV1 protein] (PMID 12134086)
- CAVIN1 protein affects the reaction [Hydrogen Peroxide affects the localization of MDM1 protein] (PMID 21705337)
- CAVIN1 protein affects the reaction [Hydrogen Peroxide results in increased expression of CDKN1A protein] (PMID 21705337)
- CAVIN1 protein affects the reaction [Hydrogen Peroxide results in increased expression of TRP53 protein] (PMID 21705337)
- [Hydrogen Peroxide co-treated with N-(oxo-5,6-dihydrophenanthridin-2-yl)-N,N-dimethylacetamide hydrochloride] results in increased phosphorylation of CCDC6 protein (PMID 31494107)
- [Hydrogen Peroxide co-treated with N-(oxo-5,6-dihydrophenanthridin-2-yl)-N,N-dimethylacetamide hydrochloride] results in increased phosphorylation of CCNE1 protein (PMID 31494107)
- [Hydrogen Peroxide co-treated with N-(oxo-5,6-dihydrophenanthridin-2-yl)-N,N-dimethylacetamide hydrochloride] results in increased phosphorylation of CCP110 protein (PMID 31494107)
- [Hydrogen Peroxide co-treated with N-(oxo-5,6-dihydrophenanthridin-2-yl)-N,N-dimethylacetamide hydrochloride] results in increased phosphorylation of CD2AP protein (PMID 31494107)
- [Hydrogen Peroxide co-treated with N-(oxo-5,6-dihydrophenanthridin-2-yl)-N,N-dimethylacetamide hydrochloride] results in increased phosphorylation of CDC23 protein (PMID 31494107)
- [Hydrogen Peroxide co-treated with N-(oxo-5,6-dihydrophenanthridin-2-yl)-N,N-dimethylacetamide hydrochloride] results in increased phosphorylation of CDC27 protein (PMID 31494107)
